Tertiary and quaternary structure of Beta-catenin in the adherens junction and the experimental setup for its nanomechanical analysis
Mechanical Properties of β-Catenin Revealed by Single-Molecule Experiments. Alejandro Valbuena, et al. Biophys J. 2012 Oct 17;103(8):1744-1752. PMC3475332, Figure 1

Tertiary and quaternary structure of β-catenin in the adherens junction and the experimental setup for its nanomechanical analysis. (A) Schematic representation of the cadherin adhesion system and possible force applied through the cell-cell adhesion contact. β-catenin is an adaptor protein involved in cell-cell adhesion that can also translocate to the nucleus and act as a transcriptional cofactor when the Wnt signaling pathway is active (). (B) Crystal structure of the ARM region from β-catenin (lighter structure) complexed with E-cadherin cytoplasmic tail (darker structure). The ARM region is in the middle of the protein and consists of 12 ARM repeats stacked onto one another in a superhelical tertiary structure. β-catenin binds both α-catenin (close to its N-terminal region) and the cadherin cytoplasmic domain (through the ARM region). Circle and pentagon mark the N-termini of β-catenin and cadherin respectively, which are oriented in opposite directions. Ellipse and triangle mark the C-termini of β-catenin and cadherin respectively. (C) We analyzed several fusion proteins comprising four repeats of the titin I27 marker, used for single-molecule identification, flanking either the region of 12 ARM repeats from β-catenin (ARMI27) or the full-length β-catenin (βI27). We also analyzed the full-length β-catenin without the markers. (D) Cartoon representation of the experimental setup: proteins were immobilized on top of a substrate and after their attachment to the cantilever tip of an AFM, these molecules were axially stretched (in the N-C direction).

Candidate Homo sapiens genes, from OCR of the figure and alias matching: ARMC9, LIMA1, CDH17, CTNNB1, AFM
